streptin biosynthetic gene cluster from Streptococcus pyogenes (MIBiG BGC0000556)

Organism: Streptococcus pyogenes (NCBI taxon 1314)
Biosynthetic class: ribosomal, RiPP (RiPP type Lanthipeptide)
Locus: AB030831.1
Annotation: completeness unknown, quality questionable.

Compounds
- streptin

Genes, in cluster order
- srtI (BAB08159.1): SrtI
- srtR (BAB08160.1): SrtR. predicted role: regulatory
- srtK (BAB08161.1): SrtK. predicted role: regulatory
- srtA (BAB08162.1): SrtA. predicted role: biosynthetic, additional; domains TIGR03731
- srtT (BAB08163.1): SrtT. predicted role: transport
- srtC (BAB08164.1): SrtC. predicted role: biosynthetic; domains LANC_like
- srtB (BAB08165.1): SrtB. predicted role: biosynthetic; domains Lant_dehydr_N, Lanthipeptide_LanB_RRE, Lant_dehydr_C
- srtF (BAB08166.1): SrtF. predicted role: transport
- srtE (BAB08167.1): SrtE
- srtG (BAB08168.1): SrtG

References: PMID 11328600